Reaction: L-Tryptophan + O2 <-> H2O + CO2 + Indole-3-acetamide (SABIO-RK)

Pseudomonas savastanoi: tryptophan 2-monooxygenase (EC 1.13.12.3), iaaM (P06617).
  L-Tryptophan + O2 => Indole-3-acetamide + CO2 + H2O; rate law Sequential; recombinant; pH 8.3, 25 °C; kcat 13.2 ± 0.7 s^-1, kcat/Km(L-Tryptophan) 3.6e+05 ± 3.7e+04 M^-1 s^-1, Km(L-Tryptophan) 4e-05 ± 5e-06 M, concentration(unknown compound) 5e-08 M, Km(O2) 9e-05 ± 1e-05 M, kcat/Km(O2) 1.4e+05 ± 1.8e+04 M^-1 s^-1, concentration(L-Tryptophan) 2.5e-05 to 0.0005 M, concentration(O2) 0.06 to 1.2 M
Pseudomonas savastanoi: tryptophan 2-monooxygenase (EC 1.13.12.3), iaaM (P06617). Source: Analysis of the role of the active site residue Arg98 in the flavoprotein tryptophan 2-monooxygenase, a member of the L-amino oxidase family (PMID 14636049).
  O2 + L-Tryptophan => CO2 + Indole-3-acetamide + H2O; rate law Competitive product inhibition; recombinant; pH 8.3, 25 °C; concentration(O2) 0 to 0.00025 M, Km(O2) 9e-05 ± 1e-05 M, concentration(L-Tryptophan) 0.02 M, Ki(Indole-3-acetamide) 1.6e-05 ± 8e-07 M, kcat/Km(O2) 1.4e+05 ± 1.8e+04 M^-1 s^-1, kcat 13.2 ± 0.7 s^-1
  O2 + L-Tryptophan => Indole-3-acetamide + CO2 + H2O; inhibited by Indolepyruvate; rate law Competitive inhibition; recombinant; pH 8.3, 25 °C; concentration(O2) 0 to 0.00025 M, kcat/Km(O2) 1.4e+05 ± 1.8e+04 M^-1 s^-1, kcat 13.2 ± 0.7 s^-1, Ki(Indolepyruvate) 4e-05 ± 9e-06 M, concentration(L-Tryptophan) 0.02 M, Km(O2) 9e-05 ± 1e-05 M
  L-Tryptophan + O2 => Indole-3-acetamide + H2O + CO2; rate law Competitive product inhibition; recombinant; pH 8.3, 25 °C; kcat 13.2 ± 0.7 s^-1, Ki(Indole-3-acetamide) 1.6e-05 ± 8e-07 M, Km(L-Tryptophan) 4e-05 ± 5e-06 M, concentration(L-Tryptophan) 0 to 0.02 M, concentration(O2) 0.00025 M, kcat/Km(L-Tryptophan) 3.6e+05 ± 3.7e+04 M^-1 s^-1
  L-Tryptophan + O2 => Indole-3-acetamide + H2O + CO2; inhibited by Indolepyruvate; rate law Competitive inhibition; recombinant; pH 8.3, 25 °C; kcat 13.2 ± 0.7 s^-1, concentration(O2) 0.00025 M, concentration(L-Tryptophan) 0 to 0.02 M, kcat/Km(L-Tryptophan) 3.6e+05 ± 3.7e+04 M^-1 s^-1, Km(L-Tryptophan) 4e-05 ± 5e-06 M, Ki(Indolepyruvate) 4e-05 ± 9e-06 M
  O2 + L-Tryptophan => CO2 + H2O + Indole-3-acetamide
  L-Tryptophan + O2 => Indole-3-acetamide + H2O + CO2; inhibited by Indolepyruvate
  O2 + L-Tryptophan => H2O + CO2 + Indole-3-acetamide
  L-Tryptophan + O2 => H2O + CO2 + Indole-3-acetamide; inhibited by Indolepyruvate
  L-Tryptophan + O2 => H2O + Indole-3-acetamide + CO2; inhibited by Indolepyruvate
  L-Tryptophan + O2 => H2O + CO2 + Indole-3-acetamide
  O2 + L-Tryptophan => H2O + Indole-3-acetamide + CO2; inhibited by Indolepyruvate